One subsystem of Published model iRS1597, a genome-scale metabolic model of Arabidopsis thaliana: 3 reactions and 4 genes.
The model file names no subsystems; reactions are grouped by the subsystem or pathway that their identifiers have in BiGG, VMH, KEGG or MetaCyc, so a group may be only a fragment of its pathway.

- ADP + Orthophosphate + Undecaprenyl-diphospho-N-acetylmuramoyl-(N-acetylglucosamine)-L- (C05894_c) → ATP + NH3 + H+ + Undecaprenyl-diphospho-N-acetylmuramoyl-(N-acetylglucosamine)-L- (C05893_c) in the cytoplasm. Undecaprenyl-diphospho-N-acetylmuramoyl-(N-acetylglucosamine)-L-alanyl-gamma-D-glutamyl-L-lysyl-D-alanyl-D-alanine:ammonia ligase (ADP-forming), encoded by GLN1;5 or GLN1.3 or GSR 1.
- UDP + H+ + Undecaprenyl-diphospho-N-acetylmuramoyl-(N-acetylglucosamine)-L- (C05893_c) ⇌ UDP-N-acetyl-D-glucosamine + MurAc(oyl-L-Ala-D-gamma-Glu-L-Lys-D-Ala-D-Ala)-diphospho- in the cytoplasm. UDP-N-acetyl-D-glucosamine:N-acetyl-alpha-D-muramyl(oyl-L-Ala-gamma-D-Glu-L-Lys-D-Ala-D-Ala)-diphosphoundecaprenol 4-beta-N-acetylglucosaminlytransferase, encoded by AT1G73740.
- UDP-N-acetyl-D-glucosamine + Undecaprenyl-diphospho-N-acetylmuramoyl-L-alanyl-D-glutamyl-meso- → UDP + H+ + Undecaprenyl-diphospho-N-acetylmuramoyl-(N-acetylglucosamine)-L- (C05898_c) in the cytoplasm. UDP-N-acetyl-D-glucosamine:undecaprenyl-diphospho-N-acetylmuramoyl-L-alanyl-gamma-D-glutamyl-meso-2,6-diaminopimeloyl-D-alanyl-D-alanine 4-beta-N-acetylglucosaminlytransferase, encoded by AT1G73740.

Genes: GLN1;5, GLN1.3, GSR 1, AT1G73740

Subsystem: Peptidoglycan biosynthesis